cobaltiprotoporphyrin
Gallus gallus, Comparative Toxicogenomics Database, MeSH C007095

Cobaltiprotoporphyrin results in increased expression of mRNA:
- HMOX1 (PMID 10933875)

Interactions in context:
- Heme promotes the reaction [cobaltiprotoporphyrin results in increased expression of HMOX1 mRNA] (PMID 9089626)
